Organism: Homo sapiens
Source: Adhesome, mainclass

Members (76):
ABI1, ABI2, ABI3, ACTB, AJUBA, ANKRD28, BCAR1, CASS4, CAV1, CIB1, CIB2, CRK, CRKL, CSRP1, EZR, FABP3, FBLIM1, FERMT1, FERMT2, FERMT3, FHL2, GAB1, GRB2, GRB7, HAX1, IRS1, ITGB1BP1, LDB3, LIMS1, LIMS2, LPP, LPXN, MAPK8IP3, MSN, MYOM1, NCK2, NDEL1, NEDD9, NF2, NISCH, NUDT16L1, OSTF1, PALLD, PARVA, PARVB, PLEC, PPFIA1, PXN, RACK1, RDX
SDCBP, SH2B1, SH3KBP1, SHARPIN, SHC1, SMPX, SORBS1, SORBS2, SORBS3, SRCIN1, SYNM, TES, TGFB1I1, TLN1, TNS1, TNS2, TRIP6, TSPAN1, TUBA1A, TUBA1B, TUBA4A, TUBA8, VCL, VIM, ZFYVE21, ZYX

Category: Adaptor